RHEA:71567: 5-phosphomethyl-dUMP in DNA + L-serine = 5-O-(L-seryl)-dTMP in DNA + phosphate

Left side:
- 5-phosphomethyl-dUMP in DNA: GENERIC:18039; reactive part 5-phosphomethyl-dUMP residue (CHEBI:190918)
- L-serine [L-serine zwitterion]: CHEBI:33384; formula C3H7NO3, charge 0; SMILES [NH3+][C@@H](CO)C(=O)[O-]
Right side:
- 5-O-(L-seryl)-dTMP in DNA: GENERIC:18046; reactive part 5-O-(L-seryl)-dTMP residue (CHEBI:190922)
- phosphate [hydrogenphosphate]: CHEBI:43474; formula HO4P, charge -2; SMILES O=P([O-])([O-])O
Reaction SMILES (left to right): *O[C@H]1C[C@H](N2C=C(COP(=O)([O-])[O-])C(=O)NC2=O)O[C@@H]1COP(*)(=O)[O-].[NH3+][C@@H](CO)C(=O)[O-]>>*O[C@H]1C[C@H](N2C=C(COC[C@H]([NH3+])C(=O)[O-])C(=O)NC2=O)O[C@@H]1COP(*)(=O)[O-].O=P([O-])([O-])O
Status: approved, chemically balanced.

Enzymes curated in Swiss-Prot (1 proteins, 1 organisms):
- Salmonella phage ViI: Vi01_199, Serinyltransferase (E1XTK6; experimental; PMID:34522950)

Literature: PMID:34522950
